Curated chemical-gene interactions, Comparative Toxicogenomics Database (part 41 of 41)
Organism: Mus musculus

- Metformin inhibits the reaction [[the compound affects triglyceride metabolic process] which results in increased abundance of Triglycerides], in Liver (PMID 36592823)
- Metformin inhibits the reaction [[[Streptozocin co-treated with the compound] affects triglyceride metabolic process] which results in increased abundance of Triglycerides], in Serum (PMID 37337224)
- [Methionine deficiency co-treated with Choline deficiency co-treated with the compound] affects triglyceride metabolic process, in Liver (PMID 31678261)
- [[Methionine deficiency co-treated with Choline deficiency co-treated with the compound] affects triglyceride metabolic process] which results in increased abundance of Triglycerides, in Liver (PMID 31678261)
- [methylmercuric chloride co-treated with the compound] affects triglyceride metabolic process, in Plasma (PMID 39921560)
- [[methylmercuric chloride co-treated with the compound] affects triglyceride metabolic process] which results in increased abundance of Triglycerides, in Plasma (PMID 39921560)
- MRTFA protein affects the reaction [[the compound affects triglyceride metabolic process] which results in increased abundance of Triglycerides], in Liver (PMID 33779332)
- neohesperidin inhibits the reaction [[the compound affects triglyceride metabolic process] which results in increased abundance of Triglycerides], in Serum (PMID 32759940)
- neohesperidin inhibits the reaction [[the compound affects triglyceride metabolic process] which results in increased abundance of Triglycerides], in Liver (PMID 32759940)
- NFE2L2 protein affects the reaction [Escin inhibits the reaction [[the compound affects triglyceride metabolic process] which results in increased abundance of Triglycerides]], in Liver (PMID 36905866)
- omaveloxolone analog inhibits the reaction [[[Streptozocin co-treated with the compound] affects triglyceride metabolic process] which results in increased abundance of Triglycerides], in Liver (PMID 32410268)
- [[perfluorohexanesulfonic acid co-treated with the compound co-treated with Dietary Carbohydrates] affects triglyceride metabolic process] which affects the abundance of Triglycerides, in Serum (PMID 32991729)
- [perfluorooctane sulfonic acid co-treated with the compound] affects triglyceride metabolic process, in Liver (PMID 35999056)
- [[perfluorooctane sulfonic acid co-treated with the compound] affects triglyceride metabolic process] which results in increased abundance of Triglycerides, in Liver (PMID 35999056)
- [[perfluorooctane sulfonic acid co-treated with the compound co-treated with Dietary Carbohydrates] affects triglyceride metabolic process] which affects the abundance of Triglycerides, in Serum (PMID 32991729)
- [perfluorooctanoic acid co-treated with perfluorooctane sulfonic acid co-treated with perfluorohexanesulfonic acid co-treated with the compound] affects triglyceride metabolic process, in Liver (PMID 34464680)
- [[perfluorooctanoic acid co-treated with perfluorooctane sulfonic acid co-treated with perfluorohexanesulfonic acid co-treated with the compound] affects triglyceride metabolic process] which results in increased abundance of Triglycerides, in Liver (PMID 34464680)
- [perfluorooctanoic acid co-treated with perfluorooctane sulfonic acid co-treated with perfluorohexanesulfonic acid] inhibits the reaction [[the compound affects triglyceride metabolic process] which results in increased abundance of Triglycerides], in Liver (PMID 34464680)
- Plant Extracts affects the reaction [[[Cholesterol, Dietary co-treated with the compound] affects triglyceride metabolic process] which results in decreased abundance of Triglycerides], in Serum (PMID 32923658)
- propamocarb affects the reaction [[[APOE protein affects the susceptibility to the compound] which affects triglyceride metabolic process] which affects the abundance of Triglycerides], in Serum (PMID 34426332)
- propamocarb promotes the reaction [[the compound affects triglyceride metabolic process] which results in increased abundance of Triglycerides], in Serum (PMID 34426332)
- propamocarb promotes the reaction [[the compound affects triglyceride metabolic process] which results in increased abundance of Triglycerides], in Liver (PMID 34426332)
- [propiconazole affects the susceptibility to the compound] which affects triglyceride metabolic process, in Plasma (PMID 39718591)
- [propiconazole affects the susceptibility to the compound] which affects triglyceride metabolic process, in Liver (PMID 39718591)
- [[propiconazole affects the susceptibility to the compound] which affects triglyceride metabolic process] which affects the abundance of Triglycerides, in Plasma (PMID 39718591)
- [[propiconazole affects the susceptibility to the compound] which affects triglyceride metabolic process] which affects the abundance of Triglycerides, in Liver (PMID 39718591)
- qidan inhibits the reaction [[the compound affects triglyceride metabolic process] which results in increased abundance of Triglycerides], in Serum (PMID 36592823)
- qidan inhibits the reaction [[the compound affects triglyceride metabolic process] which results in increased abundance of Triglycerides], in Liver (PMID 36592823)
- Quinic Acid inhibits the reaction [[the compound affects triglyceride metabolic process] which results in increased abundance of Triglycerides], in Serum (PMID 36006763)
- salvianolic acid A affects the reaction [[[Streptozocin co-treated with [APOE protein affects the susceptibility to the compound]] affects triglyceride metabolic process] which affects the abundance of Triglycerides], in Liver (PMID 39047806)
- scutellarin inhibits the reaction [[[Streptozocin co-treated with the compound] affects triglyceride metabolic process] which results in increased abundance of Triglycerides], in Serum (PMID 34610774)
- Smoke promotes the reaction [[[Methionine deficiency co-treated with Choline deficiency co-treated with the compound] affects triglyceride metabolic process] which results in increased abundance of Triglycerides], in Liver (PMID 31678261)
- SR 48692 affects the reaction [[the compound affects triglyceride metabolic process] which results in increased abundance of Triglycerides], in Plasma (PMID 37952698)
- [Streptozocin co-treated with [APOE protein affects the susceptibility to the compound]] affects triglyceride metabolic process, in Liver (PMID 39047806)
- [[Streptozocin co-treated with [APOE protein affects the susceptibility to the compound]] affects triglyceride metabolic process] which affects the abundance of Triglycerides, in Liver (PMID 39047806)
- [Streptozocin co-treated with the compound] affects triglyceride metabolic process, in Liver (PMID 32410268)
- [Streptozocin co-treated with the compound] affects triglyceride metabolic process, in Serum (PMID 33484791, 34610774, 37337224)
- [[Streptozocin co-treated with the compound] affects triglyceride metabolic process] which results in increased abundance of Triglycerides, in Liver (PMID 32410268)
- [[Streptozocin co-treated with the compound] affects triglyceride metabolic process] which results in increased abundance of Triglycerides, in Serum (PMID 33484791, 34610774, 37337224)
- tianhuang inhibits the reaction [[[Streptozocin co-treated with the compound] affects triglyceride metabolic process] which results in increased abundance of Triglycerides], in Serum (PMID 37337224)
- trelagliptin inhibits the reaction [[the compound affects triglyceride metabolic process] which results in increased abundance of Triglycerides], in Plasma (PMID 33421258)
- VCP protein mutant form inhibits the reaction [[the compound affects triglyceride metabolic process] which results in increased abundance of Triglycerides], in Liver (PMID 35430252)
- 14-hydroxydocosahexaenoic acid inhibits the reaction [[[the compound co-treated with Cholesterol, Dietary] results in increased susceptibility to Silver Compounds] which results in increased unsaturated fatty acid metabolic process], in Lung (PMID 34601004)
- 14-hydroxydocosahexaenoic acid inhibits the reaction [[[[the compound co-treated with Cholesterol, Dietary] results in increased susceptibility to Silver Compounds] which results in increased unsaturated fatty acid metabolic process] which results in decreased abundance of 14-hydroxydocosahexaenoic acid], in Lung (PMID 34601004)
- 14-hydroxydocosahexaenoic acid inhibits the reaction [[[[the compound co-treated with Cholesterol, Dietary] results in increased susceptibility to Silver Compounds] which results in increased unsaturated fatty acid metabolic process] which results in decreased abundance of 17-hydroxy-4,7,10,13,15,19-docosahexaenoic acid], in Lung (PMID 34601004)
- 14-hydroxydocosahexaenoic acid inhibits the reaction [[[[the compound co-treated with Cholesterol, Dietary] results in increased susceptibility to Silver Compounds] which results in increased unsaturated fatty acid metabolic process] which results in decreased abundance of Docosahexaenoic Acids], in Lung (PMID 34601004)
- 14-hydroxydocosahexaenoic acid inhibits the reaction [[[[the compound co-treated with Cholesterol, Dietary] results in increased susceptibility to Silver Compounds] which results in increased unsaturated fatty acid metabolic process] which results in decreased abundance of resolvin D1], in Lung (PMID 34601004)
- 14-hydroxydocosahexaenoic acid inhibits the reaction [[[[the compound co-treated with Cholesterol, Dietary] results in increased susceptibility to Silver Compounds] which results in increased unsaturated fatty acid metabolic process] which results in increased abundance of Arachidonic Acid], in Lung (PMID 34601004)
- 14-hydroxydocosahexaenoic acid inhibits the reaction [[Silver Compounds results in increased susceptibility to [the compound co-treated with Cholesterol, Dietary]] which results in increased unsaturated fatty acid metabolic process], in Lung (PMID 34601004)
- 14-hydroxydocosahexaenoic acid inhibits the reaction [[[Silver Compounds results in increased susceptibility to [the compound co-treated with Cholesterol, Dietary]] which results in increased unsaturated fatty acid metabolic process] which results in increased abundance of Arachidonic Acid], in Lung (PMID 34601004)
- 14-hydroxydocosahexaenoic acid inhibits the reaction [[[Silver Compounds results in increased susceptibility to [the compound co-treated with Cholesterol, Dietary]] which results in increased unsaturated fatty acid metabolic process] which results in increased abundance of Docosahexaenoic Acids], in Lung (PMID 34601004)
- [14-hydroxydocosahexaenoic acid results in increased susceptibility to [the compound co-treated with Cholesterol, Dietary]] which results in increased unsaturated fatty acid metabolic process, in Lung (PMID 34601004)
- [[14-hydroxydocosahexaenoic acid results in increased susceptibility to [the compound co-treated with Cholesterol, Dietary]] which results in increased unsaturated fatty acid metabolic process] which results in decreased abundance of 17-hydroxy-4,7,10,13,15,19-docosahexaenoic acid, in Lung (PMID 34601004)
- 17-hydroxy-4,7,10,13,15,19-docosahexaenoic acid inhibits the reaction [[[the compound co-treated with Cholesterol, Dietary] results in increased susceptibility to Silver Compounds] which results in increased unsaturated fatty acid metabolic process], in Lung (PMID 34601004)
- 17-hydroxy-4,7,10,13,15,19-docosahexaenoic acid inhibits the reaction [[[[the compound co-treated with Cholesterol, Dietary] results in increased susceptibility to Silver Compounds] which results in increased unsaturated fatty acid metabolic process] which results in decreased abundance of 17-hydroxy-4,7,10,13,15,19-docosahexaenoic acid], in Lung (PMID 34601004)
- 17-hydroxy-4,7,10,13,15,19-docosahexaenoic acid inhibits the reaction [[[[the compound co-treated with Cholesterol, Dietary] results in increased susceptibility to Silver Compounds] which results in increased unsaturated fatty acid metabolic process] which results in decreased abundance of 7,14-dihydroxydocosa-4,8,10,12,16,19-hexaenoic acid], in Lung (PMID 34601004)
- 17-hydroxy-4,7,10,13,15,19-docosahexaenoic acid inhibits the reaction [[[[the compound co-treated with Cholesterol, Dietary] results in increased susceptibility to Silver Compounds] which results in increased unsaturated fatty acid metabolic process] which results in decreased abundance of Docosahexaenoic Acids], in Lung (PMID 34601004)
- 17-hydroxy-4,7,10,13,15,19-docosahexaenoic acid inhibits the reaction [[[[the compound co-treated with Cholesterol, Dietary] results in increased susceptibility to Silver Compounds] which results in increased unsaturated fatty acid metabolic process] which results in decreased abundance of resolvin D1], in Lung (PMID 34601004)
- 17-hydroxy-4,7,10,13,15,19-docosahexaenoic acid inhibits the reaction [[[[the compound co-treated with Cholesterol, Dietary] results in increased susceptibility to Silver Compounds] which results in increased unsaturated fatty acid metabolic process] which results in increased abundance of Arachidonic Acid], in Lung (PMID 34601004)
- 17-hydroxy-4,7,10,13,15,19-docosahexaenoic acid inhibits the reaction [[Silver Compounds results in increased susceptibility to [the compound co-treated with Cholesterol, Dietary]] which results in increased unsaturated fatty acid metabolic process], in Lung (PMID 34601004)
- 17-hydroxy-4,7,10,13,15,19-docosahexaenoic acid inhibits the reaction [[[Silver Compounds results in increased susceptibility to [the compound co-treated with Cholesterol, Dietary]] which results in increased unsaturated fatty acid metabolic process] which results in decreased abundance of Docosahexaenoic Acids], in Lung (PMID 34601004)
- 17-hydroxy-4,7,10,13,15,19-docosahexaenoic acid inhibits the reaction [[[Silver Compounds results in increased susceptibility to [the compound co-treated with Cholesterol, Dietary]] which results in increased unsaturated fatty acid metabolic process] which results in increased abundance of Arachidonic Acid], in Lung (PMID 34601004)
- [17-hydroxy-4,7,10,13,15,19-docosahexaenoic acid results in increased susceptibility to [the compound co-treated with Cholesterol, Dietary]] which results in increased unsaturated fatty acid metabolic process, in Lung (PMID 34601004)
- [[17-hydroxy-4,7,10,13,15,19-docosahexaenoic acid results in increased susceptibility to [the compound co-treated with Cholesterol, Dietary]] which results in increased unsaturated fatty acid metabolic process] which results in decreased abundance of 7,14-dihydroxydocosa-4,8,10,12,16,19-hexaenoic acid, in Lung (PMID 34601004)
- 18(R)-hydroxyeicosapentaenoic acid inhibits the reaction [[[the compound co-treated with Cholesterol, Dietary] results in increased susceptibility to Silver Compounds] which results in increased unsaturated fatty acid metabolic process], in Lung (PMID 34601004)
- 18(R)-hydroxyeicosapentaenoic acid inhibits the reaction [[[[the compound co-treated with Cholesterol, Dietary] results in increased susceptibility to Silver Compounds] which results in increased unsaturated fatty acid metabolic process] which results in decreased abundance of 14-hydroxydocosahexaenoic acid], in Lung (PMID 34601004)
- 18(R)-hydroxyeicosapentaenoic acid promotes the reaction [[[the compound co-treated with Cholesterol, Dietary] results in increased susceptibility to Silver Compounds] which results in increased unsaturated fatty acid metabolic process], in Lung (PMID 34601004)
- 18(R)-hydroxyeicosapentaenoic acid promotes the reaction [[[[the compound co-treated with Cholesterol, Dietary] results in increased susceptibility to Silver Compounds] which results in increased unsaturated fatty acid metabolic process] which results in decreased abundance of 7,14-dihydroxydocosa-4,8,10,12,16,19-hexaenoic acid], in Lung (PMID 34601004)
- [18(R)-hydroxyeicosapentaenoic acid results in increased susceptibility to [the compound co-treated with Cholesterol, Dietary]] which results in increased unsaturated fatty acid metabolic process, in Lung (PMID 34601004)
- [[18(R)-hydroxyeicosapentaenoic acid results in increased susceptibility to [the compound co-treated with Cholesterol, Dietary]] which results in increased unsaturated fatty acid metabolic process] which results in increased abundance of Eicosapentaenoic Acid, in Lung (PMID 34601004)
- [the compound co-treated with Cholesterol, Dietary] inhibits the reaction [[17-hydroxy-4,7,10,13,15,19-docosahexaenoic acid results in increased susceptibility to Silver Compounds] which results in increased unsaturated fatty acid metabolic process], in Lung (PMID 34601004)
- [the compound co-treated with Cholesterol, Dietary] inhibits the reaction [[[17-hydroxy-4,7,10,13,15,19-docosahexaenoic acid results in increased susceptibility to Silver Compounds] which results in increased unsaturated fatty acid metabolic process] which results in decreased abundance of Docosahexaenoic Acids], in Lung (PMID 34601004)
- [[the compound co-treated with Cholesterol, Dietary] results in increased susceptibility to Silver Compounds] which results in increased unsaturated fatty acid metabolic process, in Lung (PMID 34601004)
- [[[the compound co-treated with Cholesterol, Dietary] results in increased susceptibility to Silver Compounds] which results in increased unsaturated fatty acid metabolic process] which results in decreased abundance of 14-hydroxydocosahexaenoic acid, in Lung (PMID 34601004)
- [[[the compound co-treated with Cholesterol, Dietary] results in increased susceptibility to Silver Compounds] which results in increased unsaturated fatty acid metabolic process] which results in decreased abundance of 17-hydroxy-4,7,10,13,15,19-docosahexaenoic acid, in Lung (PMID 34601004)
- [[[the compound co-treated with Cholesterol, Dietary] results in increased susceptibility to Silver Compounds] which results in increased unsaturated fatty acid metabolic process] which results in decreased abundance of 7,14-dihydroxydocosa-4,8,10,12,16,19-hexaenoic acid, in Lung (PMID 34601004)
- [[[the compound co-treated with Cholesterol, Dietary] results in increased susceptibility to Silver Compounds] which results in increased unsaturated fatty acid metabolic process] which results in decreased abundance of Docosahexaenoic Acids, in Lung (PMID 34601004)
- [[[the compound co-treated with Cholesterol, Dietary] results in increased susceptibility to Silver Compounds] which results in increased unsaturated fatty acid metabolic process] which results in decreased abundance of resolvin D1, in Lung (PMID 34601004)
- [[[the compound co-treated with Cholesterol, Dietary] results in increased susceptibility to Silver Compounds] which results in increased unsaturated fatty acid metabolic process] which results in increased abundance of Arachidonic Acid, in Lung (PMID 34601004)
- [Silver Compounds results in increased susceptibility to [the compound co-treated with Cholesterol, Dietary]] which results in increased unsaturated fatty acid metabolic process, in Lung (PMID 34601004)
- [[Silver Compounds results in increased susceptibility to [the compound co-treated with Cholesterol, Dietary]] which results in increased unsaturated fatty acid metabolic process] which results in decreased abundance of 17-hydroxy-4,7,10,13,15,19-docosahexaenoic acid, in Lung (PMID 34601004)
- [[Silver Compounds results in increased susceptibility to [the compound co-treated with Cholesterol, Dietary]] which results in increased unsaturated fatty acid metabolic process] which results in decreased abundance of 7,14-dihydroxydocosa-4,8,10,12,16,19-hexaenoic acid, in Lung (PMID 34601004)
- [[Silver Compounds results in increased susceptibility to [the compound co-treated with Cholesterol, Dietary]] which results in increased unsaturated fatty acid metabolic process] which results in decreased abundance of Docosahexaenoic Acids, in Lung (PMID 34601004)
- [[Silver Compounds results in increased susceptibility to [the compound co-treated with Cholesterol, Dietary]] which results in increased unsaturated fatty acid metabolic process] which results in decreased abundance of resolvin D1, in Lung (PMID 34601004)
- [[Silver Compounds results in increased susceptibility to [the compound co-treated with Cholesterol, Dietary]] which results in increased unsaturated fatty acid metabolic process] which results in increased abundance of Arachidonic Acid, in Lung (PMID 34601004)
- the compound affects uracil metabolic process, in Serum (PMID 33070067)
- [the compound affects uracil metabolic process] which results in decreased abundance of Uracil, in Serum (PMID 33070067)
- the compound affects urate metabolic process, in Serum (PMID 39265716)
- [the compound affects urate metabolic process] which results in increased abundance of Uric Acid, in Serum (PMID 39265716)
- [the compound co-treated with Streptozocin] results in decreased urate metabolic process, in Plasma (PMID 29988851)
- [[the compound co-treated with Streptozocin] results in decreased urate metabolic process] which results in increased abundance of Urea, in Plasma (PMID 29988851)
- the compound results in decreased urate metabolic process, in Plasma (PMID 29988851)
- [the compound results in decreased urate metabolic process] which results in increased abundance of Urea, in Plasma (PMID 29988851)
- Glucagon analog inhibits the reaction [[the compound co-treated with Streptozocin] results in decreased urate metabolic process], in Plasma (PMID 29988851)
- Glucagon analog inhibits the reaction [[[the compound co-treated with Streptozocin] results in decreased urate metabolic process] which results in increased abundance of Urea], in Plasma (PMID 29988851)
- Glucagon analog inhibits the reaction [the compound results in decreased urate metabolic process], in Plasma (PMID 29988851)
- Glucagon analog inhibits the reaction [[the compound results in decreased urate metabolic process] which results in increased abundance of Urea], in Plasma (PMID 29988851)
- [Streptozocin co-treated with the compound] affects urate metabolic process, in Serum (PMID 39265716)
- [[Streptozocin co-treated with the compound] affects urate metabolic process] which results in increased abundance of Uric Acid, in Serum (PMID 39265716)
- the compound results in increased urea metabolic process, in Blood (PMID 32035863)
- [the compound results in increased urea metabolic process] which results in decreased abundance of Urea, in Blood (PMID 32035863)
- Lignin analog promotes the reaction [the compound results in increased urea metabolic process], in Blood (PMID 32035863)
- Lignin analog promotes the reaction [[the compound results in increased urea metabolic process] which results in decreased abundance of Urea], in Blood (PMID 32035863)
- [APOE protein affects the susceptibility to the compound] which affects vacuole organization, in Liver (PMID 32976958)
- deoxypodophyllotoxin inhibits the reaction [the compound results in increased vacuole organization], in Liver, Hepatocytes (PMID 30148990)
- the compound results in increased vacuole organization, in Liver, Hepatocytes (PMID 30148990)
- the compound results in increased vascular associated smooth muscle cell proliferation, in Muscle, Smooth, Vascular (PMID 21719015)
- Minocycline inhibits the reaction [the compound results in increased vascular associated smooth muscle cell proliferation], in Muscle, Smooth, Vascular (PMID 21719015)
- the compound results in decreased vitamin E biosynthetic process, in Erythrocytes (PMID 26680107)
- the compound results in decreased vitamin E biosynthetic process, in Kidney (PMID 26680107)
- Thymol inhibits the reaction [the compound results in decreased vitamin E biosynthetic process], in Erythrocytes (PMID 26680107)
- Thymol inhibits the reaction [the compound results in decreased vitamin E biosynthetic process], in Kidney (PMID 26680107)
- [the compound co-treated with 2-chloro-N-(4-chlorobiphenyl-2-yl)nicotinamide co-treated with Captan co-treated with Chlorpyrifos co-treated with thiacloprid co-treated with Thiophanate co-treated with Ziram] results in increased white fat cell differentiation, in Epididymis (PMID 32745781)
- [the compound co-treated with 2-chloro-N-(4-chlorobiphenyl-2-yl)nicotinamide co-treated with Captan co-treated with Chlorpyrifos co-treated with thiacloprid co-treated with Thiophanate co-treated with Ziram] results in increased white fat cell differentiation, in Subcutaneous Fat (PMID 32745781)
- the compound results in increased white fat cell differentiation, in Epididymis (PMID 32745781)
- the compound results in increased white fat cell differentiation, in Subcutaneous Fat (PMID 32745781)
- [decabromobiphenyl ether co-treated with the compound] results in increased white fat cell proliferation, in Kidney (PMID 30468867)
- [decabromobiphenyl ether co-treated with the compound] results in increased white fat cell proliferation, in Epididymis (PMID 30468867)
- the compound results in increased white fat cell proliferation, in Kidney (PMID 30468867)
- the compound results in increased white fat cell proliferation, in Epididymis (PMID 30468867)
- the compound results in increased white fat cell proliferation, in Adipose Tissue, White (PMID 35430252)
- the compound results in increased white fat cell proliferation, in Epididymis, Adipose Tissue, White (PMID 36828244)
- lac dye inhibits the reaction [the compound results in increased white fat cell proliferation], in Epididymis, Adipose Tissue, White (PMID 36828244)
- [propiconazole affects the susceptibility to the compound] which affects white fat cell proliferation, in Gonads, Adipose Tissue, White (PMID 39718591)
- [Streptozocin co-treated with the compound] results in increased white fat cell proliferation, in Epididymis (PMID 37337224)
- tianhuang inhibits the reaction [[Streptozocin co-treated with the compound] results in increased white fat cell proliferation], in Epididymis (PMID 37337224)
- [VCP protein mutant form co-treated with the compound] results in increased white fat cell proliferation, in Adipose Tissue, White (PMID 35430252)
- the compound results in decreased xenobiotic transport, in Liver (PMID 32979393)
- [the compound results in decreased xenobiotic transport] which results in decreased uptake of perfluorooctane sulfonic acid, in Liver (PMID 32979393)

Compound: Dietary Fats (MeSH D004041)
